ModelSEED biochemistry: compounds

Deoxylimononic acid D-ring-lactone (cpd12503): formula C26H32O9, charge -2, mass 488.0; SMILES CC1=C2CC(=O)O[C@@H](c3ccoc3)[C@]2(C)CC[C@@H]1[C@@]1(CO)[C@H](CC(=O)[O-])OC(C)(C)[C@@H]1CC(=O)[O-]; InChIKey BQKCYOXFBVKBDA-DYNITIQCSA-L; synonyms 2,2'-[(2S,3R,4R)-3-[(1R,6S,8aR)-1-(3-furyl)-5,8a-dimethyl-3-oxo-3,4,6,7,8,8a-hexahydro-1H-2-benzopyran-6-yl]-3-(hydroxymethyl)-5,5-dimethyltetrahydrofuran-2,4-diyl]diacetate; deoxylimononate D-ring-lactone; deoxylimononate D-ring-lactone dianion; KEGG C04251; MetaCyc DEOXYLIMONONIC-ACID-D-RING-LACTONE; ChEBI 57516; reaction: H2O + Deoxylimonate <=> H+ + Deoxylimononic acid D-ring-lactone (rxn06488)
N-Formyl-L-methionylaminoacyl-tRNA (cpd12506): formula C23H34N2O19P2R4S, charge -2, mass 740.0; KEGG C04258; reaction: H2O + N-Formyl-L-methionylaminoacyl-tRNA <=> Formate + L-Methionylaminoacyl-tRNA (rxn06631)
O-D-Alanyl-poly(ribitol phosphate) (cpd12507): formula C8H16NO8PR2, charge 0, mass 287.0; KEGG C04260; MetaCyc CPD-70; reaction: ATP + D-Alanine + (Ribitol phosphate)n <=> PPi + AMP + O-D-Alanyl-poly(ribitol phosphate) (rxn06227)
Protein N-tele-phosphohistidine (cpd12509): formula C7H7N4O5PR2, charge -2, mass 260.0; SMILES *NC(=O)[C@H](Cc1cn(P(=O)([O-])[O-])cn1)NC(*)=O; synonyms Protein N(tau)-phospho-L-histidine; Protein N-tele-phospho-L-histidine; KEGG C04262; reaction: ATP + Protein histidine <=> ADP + H+ + Protein N-tele-phosphohistidine (rxn06198)
alpha-D-Glucosyllipopolysaccharide (cpd12510): KEGG C04266; reaction: UDP-glucose + LPS <=> UDP + alpha-D-Glucosyllipopolysaccharide (rxn06066)
N-Long-chain-fatty-acyl-L-glutamate (cpd12513): formula C7H8NO5R, charge -2, mass 187.0; KEGG C04305; reaction: H2O + N-Long-chain-fatty-acyl-L-glutamate <=> L-Glutamate + Long-chain carboxylate (rxn06083)
Protein L-isoaspartate methyl ester (cpd12516): formula C6H8N2O4R2, charge 0, mass 174.0; SMILES *NC(=O)C[C@H](NC(*)=O)C(=O)OC; synonyms Protein L-isoaspartate alpha-methyl ester; [protein]-L-isoaspartate alpha-methyl ester; KEGG C04311; reaction: S-Adenosyl-L-methionine + Protein L-isoaspartate <=> S-Adenosyl-homocysteine + Protein L-isoaspartate methyl ester (rxn06614)
beta-Substituted alpha-L-amino acid (cpd12518): formula C3H5NO2R2, charge 0, mass 88.0; SMILES *C(*)[C@H]([NH3+])C(=O)[O-]; KEGG C04313
5'-Phosphomonoester oligonucleotides (cpd12519): formula C15H22O16P3R3, charge -4, mass 555.0; KEGG C04328
Oligosaccharide(terminal -ManGlcNAc) (cpd12521): KEGG C04338
Phospholipid cyclopropane fatty acid (cpd12523): formula C15H23O8PR3, charge -1, mass 365.0; SMILES *OP(=O)([O-])OCC(COC(*)=O)OC(=O)CCCCCCCC1CC1*; KEGG C04340; reaction: S-Adenosyl-L-methionine + Phospholipid olefinic fatty acid <=> S-Adenosyl-homocysteine + H+ + Phospholipid cyclopropane fatty acid (rxn06373)
Ribosomal-protein N-acetyl-L-alanine (cpd12524): formula C5H9N2O2R, charge 0, mass 130.0; SMILES *NC(=O)[C@H](C)NC(C)=O; KEGG C04341; reaction: Acetyl-CoA + Ribosomal-protein L-alanine <=> CoA + H+ + Ribosomal-protein N-acetyl-L-alanine (rxn06649)
(+)-2,3-Dienoyl fatty acyl thioesters (cpd12527): formula C4H3ORS, charge 0, mass 100.0; SMILES *SC(=O)C=C=C; KEGG C04347
2-Hexadecenoyl-[acyl-carrier protein] (cpd12529): KEGG C04364; reaction: R-3-hydroxypalmitoyl-acyl-carrierprotein- <=> H2O + 2-Hexadecenoyl-[acyl-carrier protein] (rxn06698)
3'-Hydroxy-terminated oligonucleotide (cpd12530): formula C15H23O13P2R3, charge -2, mass 476.0; KEGG C04365
DNA 4,6-diamino-5-formamidopyrimidine (cpd12532): formula C20H29N5O17P3R2, charge -3, mass 706.0; KEGG C04381; reaction: DNA 4,6-diamino-5-formamidopyrimidine <=> H2O + H+ + DNA adenine (rxn06284)
O-Palmitoyl-[myelin proteolipid] (cpd12534): formula C20H36N2O4R2, charge 0, mass 370.0; SMILES *NC(=O)[C@H](COC(=O)CCCCCCCCCCCCCCC)NC(*)=O; synonyms Myelin proteolipid O-palmitoylprotein; KEGG C04386; reaction: Palmitoyl-CoA + Myelin proteolipid <=> CoA + O-Palmitoyl-[myelin proteolipid] (rxn06559)
O-Phospho-microsomal-membrane protein (cpd12536): formula C4H5N2O6PR2, charge -2, mass 211.0; SMILES *NC(=O)[C@H](COP(=O)([O-])[O-])NC(*)=O; KEGG C04391; reaction: PPi + Microsomal-membrane protein <=> Phosphate + H+ + O-Phospho-microsomal-membrane protein (rxn06645)
Phospho-[DNA-directed RNA polymerase] (cpd12537): KEGG C04395; reaction: ATP + [RNA polymerase] <=> ADP + Phospho-[DNA-directed RNA polymerase] (rxn06662)
Procollagen trans-3-hydroxy-L-proline (cpd12539): formula C6H8N2O3R2, charge 0, mass 158.0; SMILES *NC(=O)[C@@H]1[C@@H](O)CCN1C(*)=O; synonyms PROCOLLAGEN-3-HYDROXY-L-PROLINE; a [procollagen]-3-hydroxy-L-proline; a [procollagen]-trans-3-hydroxy-L-proline; procollagen-3-hydroxy-L-proline; KEGG C04397; MetaCyc PROCOLLAGEN-3-HYDROXY-L-PROLINE; reaction: O2 + 2-Oxoglutarate + Procollagen L-proline <=> CO2 + Succinate + Procollagen trans-3-hydroxy-L-proline (rxn06345)
Procollagen trans-4-hydroxy-L-proline (cpd12540): formula C6H8N2O3R2, charge 0, mass 158.0; SMILES *NC(=O)[C@@H]1C[C@@H](O)CN1C(*)=O; KEGG C04398; reaction: O2 + 2-Oxoglutarate + Procollagen L-proline <=> CO2 + Succinate + Procollagen trans-4-hydroxy-L-proline (rxn06346)
2',3'-Cyclicphosphooligoribonucleotide (cpd12541): formula C15H21O18P3R3, charge -3, mass 585.0; synonyms 2',3'-Cyclic phosphooligoribonucleotide; KEGG C04408
6-alpha-D-(1,4-alpha-D-Glucano)-glucan (cpd12542): formula C18H32O16, charge 0, mass 504.0; KEGG C04417
N6-Alkylaminopurine-7-beta-D-glucoside (cpd12544): formula C11H14N5O5R, charge 0, mass 297.0; SMILES *Nc1ncnc2ncn([C@@H]3O[C@H](CO)[C@@H](O)[C@H](O)[C@H]3O)c12; synonyms 6-alkylamino-7-beta-D-glucosylpurines; an N(6)-alkylamino-7-beta-D-glucosylpurine; KEGG C04422; ChEBI 15704; reaction: UDP-glucose + N6-Alkylaminopurine <=> UDP + H+ + N6-Alkylaminopurine-7-beta-D-glucoside (rxn06574)
beta-D-Glucosylpoly(ribitol phosphate) (cpd12545): formula C11H20O12PR2, charge -1, mass 378.0; KEGG C04429; reaction: UDP-glucose + (Ribitol phosphate)n <=> UDP + H+ + beta-D-Glucosylpoly(ribitol phosphate) (rxn06225)
3-Hydroxymethyl ceph-3-em-4-carboxylate (cpd12548): formula C9H7N2O5R2S, charge -1, mass 257.0; SMILES *C(=O)N[C@]1(*)C(=O)N2C(C(=O)[O-])=C(CO)CSC21; KEGG C04448; reaction: Carbamoylphosphate + 3-Hydroxymethyl ceph-3-em-4-carboxylate <=> Phosphate + 3-Carbamoyloxymethylcephem (rxn06636)
4-O-methylglucuronoxylan (cpd12550): formula C22H33O18R2, charge -1, mass 588.0; synonyms Glucuronoxylan 4-O-methyl-D-glucuronate; glucuronoxylan 4-O-methyl-D-glucuronate; KEGG C04459, G11623; reaction: S-Adenosyl-L-methionine + Glucuronoxylan <=> S-Adenosyl-homocysteine + H+ + 4-O-methylglucuronoxylan (rxn06657)
alpha-L-Fucosyl-1,2-beta-D-galactosyl-R (cpd12552): formula C12H21O10R, charge 0, mass 326.0; reaction: GDP-L-fucose + beta-D-Galactosyl-R <=> GDP + H+ + alpha-L-Fucosyl-1,2-beta-D-galactosyl-R (rxn06581)
Mannosyl-oligosaccharide Glc3Man9GlcNAc2 (cpd12558): KEGG C04496
N3'-Acetyl-2-deoxystreptamine antibiotic (cpd12560): formula C8H15N2O4R2, charge 1, mass 204.0; SMILES *O[C@@H]1[C@@H](O)[C@H](O*)[C@@H](NC(C)=O)C[C@H]1[NH3+]; KEGG C04504; reaction: Acetyl-CoA + 2-Deoxystreptamine antibiotic <=> CoA + H+ + N3'-Acetyl-2-deoxystreptamine antibiotic (rxn06660)
tRNA 3-(3-amino-3-carboxypropyl)-uridine (cpd12564): formula C23H32N3O23P3R2, charge -4, mass 813.0; KEGG C04510; reaction: S-Adenosyl-L-methionine + tRNA uridine <=> H+ + 5-Methylthioadenosine + tRNA 3-(3-amino-3-carboxypropyl)-uridine (rxn06297)
tRNA(Asp)-O-5''-beta-D-mannosylqueuosine (cpd12565): formula C43H62N5O36P4R4, charge -3, mass 1351.0; KEGG C04511; reaction: GDP-mannose + tRNA(Asp)-queuosine <=> GDP + H+ + tRNA(Asp)-O-5''-beta-D-mannosylqueuosine (rxn06582)
(3S)-3-Hydroxyacyl-N-acylthioethanolamine (cpd12567): formula C6H9NO3R2S, charge 0, mass 177.0; SMILES *C(=O)NCCSC(=O)C[C@H](*)O; KEGG C04515
N-Acetyl-D-glucosaminyllipopolysaccharide (cpd12569): KEGG C04539; reaction: UDP-N-acetylglucosamine + LPS <=> UDP + N-Acetyl-D-glucosaminyllipopolysaccharide (rxn06067)
[Isocitrate dehydrogenase (NADP+)] phosphate (cpd12573): formula C4H5N2O6PR2, charge -2, mass 211.0; SMILES *NC(=O)[C@H](COP(=O)([O-])[O-])NC(*)=O; KEGG C04564; reaction: ATP + [Isocitrate dehydrogenase (NADP+)] <=> ADP + H+ + [Isocitrate dehydrogenase (NADP+)] phosphate (rxn06680)
Low-density lipoprotein O-phospho-L-serine (cpd12574): formula C4H5N2O6PR2, charge -2, mass 211.0; SMILES *NC(=O)[C@H](COP(=O)([O-])[O-])NC(*)=O; KEGG C04565; reaction: ATP + Low-density lipoprotein L-serine <=> ADP + H+ + Low-density lipoprotein O-phospho-L-serine (rxn06681)
Retinol-(cellular-retinol-binding-protein) (cpd12577): formula C20H30O, charge 0, mass 286.0; reaction: Lecithin + Retinol-(cellular-retinol-binding-protein) <=> 3-Lysolecithin + Retinyl-ester-(cellular-retinol-binding-protein) (rxn06717)
Aerobacter aerogenes capsular polysaccharide (cpd12578): KEGG C04609
alpha-D-Mannosylchitobiosyldiphosphodolichol (cpd12579): formula C47H80N2O22P2, charge -2, mass 1086.0; KEGG C04615; reaction: GDP-mannose + Chitobiosyldiphosphodolichol <=> GDP + H+ + alpha-D-Mannosylchitobiosyldiphosphodolichol (rxn06656)
D-Galactosyl-N-acetyl-alpha-D-galactosaminide (cpd12580): formula C14H24NO11R, charge 0, mass 383.0; SMILES *O[C@H]1O[C@H](CO)[C@H](O[C@H]2O[C@H](CO)[C@H](O)[C@H](O)[C@H]2O)[C@H](O)[C@H]1NC(C)=O; KEGG C04627
Heparan sulfate N-acetyl-alpha-D-glucosaminide (cpd12583): formula C20H29N2O25RS3, charge -4, mass 798.0; KEGG C04649; reaction: Acetyl-CoA + Heparan sulfate alpha-D-glucosaminide <=> CoA + H+ + Heparan sulfate N-acetyl-alpha-D-glucosaminide (rxn06699)
1,4-beta-Galactosyl-N-acetyl-D-glucosaminyl-R (cpd12584): formula C14H24NO11R, charge 0, mass 383.0; SMILES *O[C@@H]1O[C@H](CO)[C@@H](O[C@@H]2O[C@H](CO)[C@H](O)[C@H](O)[C@H]2O)[C@H](O)[C@H]1NC(C)=O; synonyms 1,4-beta-D-Galactosyl-N-acetyl-D-glucosaminyl-R; KEGG C04657; reaction: GDP-L-fucose + 1,4-beta-Galactosyl-N-acetyl-D-glucosaminyl-R <=> GDP + H+ + 1,4-beta-D-Galactosyl-(alpha-1,3-L-fucosyl)-N-acetyl-D-glucosaminyl- R (rxn06400)
4-Deoxy-alpha-L-erythro-hex-4-enopyranuronoside (cpd12585): formula C6H6O6R, charge -1, mass 192.0; SMILES *O[C@@H]1OC(C(=O)[O-])=C[C@H](O)[C@@H]1O; KEGG C04662
N-Acetyl-D-glucosaminyl-poly(ribitol phosphate) (cpd12586): formula C13H23NO12PR2, charge -1, mass 419.0; KEGG C04667; MetaCyc N-ACETYL-D-GLUCOSAMINYL-POLYRIBITOL-PHO; reaction: UDP-N-acetylglucosamine + (Ribitol phosphate)n <=> UDP + H+ + N-Acetyl-D-glucosaminyl-poly(ribitol phosphate) (rxn06226)
[eIF5A-precursor]-hypusine (cpd12588): formula C11H24N4O3R2, charge 2, mass 260.0; SMILES *NC(=O)[C@H](CCCC[NH2+]C[C@H](O)CC[NH3+])NC(*)=O; synonyms Protein N6-[(R)-4-amino-2-hydroxybutyl]-L-lysine; KEGG C04679; reaction: O2 + AH2 + [eIF5A-precursor]-deoxyhypusine <=> H2O + A + [eIF5A-precursor]-hypusine (rxn06693)
Holo-[acetyl-CoA carboxylase] (cpd12590): formula C17H27N5O4R2S, charge 0, mass 399.0; SMILES *NC(=O)[C@H](CCCCNC(=O)CCCC[C@@H]1SCC2NC(=O)NC21)NC(*)=O; synonyms Biotin-[acetyl-CoA carboxylase]; Biotin-[acetyl-CoA:carbon-dioxide ligase (ADP-forming)]; Holo-[acetyl-CoA:carbon-dioxide ligase (ADP-forming)]; [Acetyl-CoA:carbon-dioxide ligase (ADP-forming)]; KEGG C04681; reaction: ATP + BIOT + Apo-[acetyl-CoA carboxylase] <=> PPi + AMP + H+ + Holo-[acetyl-CoA carboxylase] (rxn06726)
Holo-[methylmalonyl-CoA-carboxyltransferase] (cpd12591): formula C17H27N5O4R2S, charge 0, mass 399.0; SMILES *NC(=O)[C@H](CCCCNC(=O)CCCC[C@@H]1SCC2NC(=O)NC21)NC(*)=O; synonyms Biotin-[methylmalonyl-CoA-carboxyltransferase]; Biotin-[methylmalonyl-CoA:pyruvate carboxytransferase]; Holo-[methylmalonyl-CoA:pyruvate carboxytransferase]; [Methylmalonyl-CoA:pyruvate carboxytransferase]; holo-[methylmalonyl-CoA:pyruvate carboxytransferase]; KEGG C04682; reaction: ATP + BIOT + Apo-[methylmalonyl-CoA-carboxyltransferase] <=> PPi + AMP + H+ + Holo-[methylmalonyl-CoA-carboxyltransferase] (rxn06727)